Scribble_complex_DLG5-LLGL2_variant
Type: complex
Organism: Homo sapiens
Identifier: SIGNOR-C506
Members: SCRIB, LLGL2, DLG5

Targets:
- Scribble_complex_DLG5-LLGL2_variant (complex) up-regulates Cell_polarity (phenotype) (indirect). PMID 23397623